Relations of Homo sapiens MTRNR2L1 in Comparative Toxicogenomics Database, through Pathway Commons

MTRNR2L1 is affected by Arsenic Trioxide [PMID 15894607]; Delta(9)-tetrahydrocannabinol [PMID 29691375]; N,N-diethyl-m-toluamide [PMID 27091632]; acrylamide [PMID 32763439]; all-trans-retinoic acid [PMID 15894607]; bisphenol F [PMID 31601247]; fipronil [PMID 27091632]; fulvestrant [PMID 31601247]; iron dichloride [PMID 35984750]; perfluoroundecanoic acid [PMID 35337807].